Reaction: (3R)-3-hydroxyacyl-[acyl-carrier-protein]:UDP-2-acetamido-3-amino-2,3-dideoxy-alpha-D-glucopyranose 3-N-[(3R)-hydroxyacyl]transferase
KEGG reaction R12931

Equation
(3R)-3-Hydroxyacyl-[acyl-carrier protein] + UDP-2-acetamido-3-amino-2,3-dideoxy-alpha-D-glucopyranose <=> Acyl-carrier protein + UDP-2-acetamido-2,3-dideoxy-3-{[(3R)-3-hydroxyacyl]amino}-alpha-D-glucopyranose

Compounds
* Acyl-carrier protein (C00229, HSR)
* (3R)-3-Hydroxyacyl-[acyl-carrier protein] (C01271, C3H4O2SR2)
* UDP-2-acetamido-3-amino-2,3-dideoxy-alpha-D-glucopyranose (C22427, C17H28N4O16P2)
* UDP-2-acetamido-2,3-dideoxy-3-{[(3R)-3-hydroxyacyl]amino}-alpha-D-glucopyranose (C22428, C20H31N4O18P2R)

Enzymes
* acyl-[acyl-carrier protein]---UDP-2-acetamido-3-amino-2,3-dideoxy-alpha-D-glucopyranose N-acyltransferase (EC 2.3.1.305)
